Reactions and enzymes of one metabolic pathway
1. palmitoyl-CoA + H2O = CoA + palmitate
   enzyme: carboxylesterase (EC 3.1.1.1) [Homo sapiens CES1, CES2, CES3, CES5A, OVCA2; Mus musculus Ces1c, Ces1d, Ces1e, Ces1f, Ces1, Ces3a, Ces3b, Ces5a, Ovca2; Escherichia coli K-12 frsA; Arabidopsis thaliana CXE11, CXE12, CXE13, CXE16, CXE17, CXE18, CXE1, CXE20, CXE2, CXE3, CXE4, CXE5; Bacillus subtilis subsp. subtilis str. 168 est, nap, ybfK]; acylglycerol lipase (EC 3.1.1.23) [Homo sapiens ABHD12, ABHD2, ABHD6, ABHD16A, LIPE, MGLL; Mus musculus Abhd12, Abhd2, Abhd6, Abhd16a, Lipe, Mgll; Saccharomyces cerevisiae S288C MGL2, YJU3]; lysophospholipase (EC 3.1.1.5) [Homo sapiens LIPC, ASPG, PLA2G4A, PLA2G4B, PLA2G4C, PLA2G15, PLB1, PNPLA6, PNPLA7, PNPLA8, PLA2G6; Mus musculus Lipc, Aspg, Pla2g4a, Pla2g4b, Pla2g4c, Pla2g15, Plb1, Pnpla6, Pnpla7, Pnpla8, Pla2g6; Saccharomyces cerevisiae S288C NTE1, PLB1, PLB2, PLB3; Escherichia coli K-12 pldB, tesA];  (EC 3.1.2); acetyl-CoA hydrolase (EC 3.1.2.1) [Homo sapiens ACOT12, ACOT8, ACAA2; Mus musculus Acot12, Acot8, Acaa2; Saccharomyces cerevisiae S288C ACH1, EAT1]; palmitoyl-CoA hydrolase (EC 3.1.2.2) [Homo sapiens ACOT11, ACOT13, ACOT1, ACOT2, ACOT4, ACOT8, ACOT9, BAAT, ACOT7, MBLAC2, PLA2G6, PPT1; Mus musculus Acot11, Acot13, Acot1, Acot2, Acot3, Acot5, Acot8, Acot9, Baat, Acot7, Mblac2, Pla2g6; Saccharomyces cerevisiae S288C TES1; Escherichia coli K-12 tesA; Arabidopsis thaliana ACH2]; acyl-CoA hydrolase (EC 3.1.2.20) [Saccharomyces cerevisiae S288C ATF1; Escherichia coli K-12 tesB, yigI; Arabidopsis thaliana CNTE1, ACH2]; palmitoyl[protein] hydrolase (EC 3.1.2.22) [Homo sapiens ABHD17A, ABHD17B, ABHD17C, ABHD10, CLN5, CPT1C, DESI1, DESI2, LYPLA1, LYPLA2, LYPLAL1, PPT1; Mus musculus Abhd17a, Abhd17b, Abhd17c, Abhd10, Cln5, Cpt1c, Desi1, Desi2, Lypla1, Lypla2, Lyplal1, Ppt1; Saccharomyces cerevisiae S288C YLR118C]; phenylacetyl-CoA hydrolase (EC 3.1.2.25); acetyl-CoA C-acyltransferase (EC 2.3.1.16) [Homo sapiens HADHB, SCP2, ACAA1, ACAA2; Mus musculus Hadhb, Scp2, Acaa1a, Acaa1b, Acaa2; Saccharomyces cerevisiae S288C POT1; Escherichia coli K-12 fadA, fadI; Arabidopsis thaliana KAT1, PED1, KAT5; Bacillus subtilis subsp. subtilis str. 168 fadA]
   note: natural substrates
   ids: KEGG R01274,R08174; MetaCyc PALMITOYL-COA-HYDROLASE-RXN,RXN-16395,RXN-9624; SABIO-RK 1490,6573; BRENDA BR48147,BS115468
2. oleoyl-CoA + H2O = oleic acid + CoA
   enzyme: carboxylesterase (EC 3.1.1.1) [Homo sapiens CES1, CES2, CES3, CES5A, OVCA2; Mus musculus Ces1c, Ces1d, Ces1e, Ces1f, Ces1, Ces3a, Ces3b, Ces5a, Ovca2; Escherichia coli K-12 frsA; Arabidopsis thaliana CXE11, CXE12, CXE13, CXE16, CXE17, CXE18, CXE1, CXE20, CXE2, CXE3, CXE4, CXE5; Bacillus subtilis subsp. subtilis str. 168 est, nap, ybfK]; acetyl-CoA hydrolase (EC 3.1.2.1) [Homo sapiens ACOT12, ACOT8, ACAA2; Mus musculus Acot12, Acot8, Acaa2; Saccharomyces cerevisiae S288C ACH1, EAT1]; palmitoyl-CoA hydrolase (EC 3.1.2.2) [Homo sapiens ACOT11, ACOT13, ACOT1, ACOT2, ACOT4, ACOT8, ACOT9, BAAT, ACOT7, MBLAC2, PLA2G6, PPT1; Mus musculus Acot11, Acot13, Acot1, Acot2, Acot3, Acot5, Acot8, Acot9, Baat, Acot7, Mblac2, Pla2g6; Saccharomyces cerevisiae S288C TES1; Escherichia coli K-12 tesA; Arabidopsis thaliana ACH2]; acyl-CoA hydrolase (EC 3.1.2.20) [Saccharomyces cerevisiae S288C ATF1; Escherichia coli K-12 tesB, yigI; Arabidopsis thaliana CNTE1, ACH2]; palmitoyl[protein] hydrolase (EC 3.1.2.22) [Homo sapiens ABHD17A, ABHD17B, ABHD17C, ABHD10, CLN5, CPT1C, DESI1, DESI2, LYPLA1, LYPLA2, LYPLAL1, PPT1; Mus musculus Abhd17a, Abhd17b, Abhd17c, Abhd10, Cln5, Cpt1c, Desi1, Desi2, Lypla1, Lypla2, Lyplal1, Ppt1; Saccharomyces cerevisiae S288C YLR118C]; acetyl-CoA C-acetyltransferase (EC 2.3.1.9) [Homo sapiens ACAT2, ACAA1, ACAT1, ACAA2; Mus musculus Acat2, Acaa1a, Acaa1b, Acat1, Acaa2; Saccharomyces cerevisiae S288C ERG10; Escherichia coli K-12 atoB, yqeF; Arabidopsis thaliana ACCT1, ACCT2; Bacillus subtilis subsp. subtilis str. 168 mmgA]
   note: natural substrates
   ids: KEGG R08176; MetaCyc RXN-9666; SABIO-RK 6580; BRENDA BS115467
3. cis-9,10-epoxystearic acid + H2O = 9,10-dihydroxystearic acid
   enzyme:  (EC 3.3.2); soluble epoxide hydrolase (EC 3.3.2.10) [Homo sapiens EPHX3, EPHX2; Mus musculus Ephx3, Ephx2; Saccharomyces cerevisiae S288C LAP2; Arabidopsis thaliana LKHA4]; microsomal epoxide hydrolase (EC 3.3.2.9) [Homo sapiens EPHX1; Mus musculus Ephx1]
   note: natural substrates
   ids: MetaCyc RXN-9806; SABIO-RK 7921; BRENDA BS372731,BS380351
4. ATP + 16-hydroxypalmitic acid + CoA = AMP + diphosphate + 16-hydroxypalmitoyl-CoA
   enzyme: long-chain-fatty-acid-CoA ligase (EC 6.2.1.3) [Homo sapiens ACSBG1, ACSBG2, ACSL1, ACSL3, ACSL4, ACSL5, ACSL6, SLC27A1, SLC27A2, SLC27A3, SLC27A4, SLC27A5; Mus musculus Acsbg1, Acsbg2, Acsl1, Acsl3, Acsl4, Acsl5, Acsl6, Slc27a1, Slc27a2, Slc27a3, Slc27a4, Slc27a5; Saccharomyces cerevisiae S288C FAA1, FAA2, FAA3, FAA4; Escherichia coli K-12 fadD; Arabidopsis thaliana LACS1, LACS2, LACS3, LACS4, LACS5, LACS6, LACS7, LACS8, LACS9; Bacillus subtilis subsp. subtilis str. 168 lcfA, lcfB]
   note: natural substrates
   ids: MetaCyc RXN-16389; SABIO-RK 13099; BRENDA BS379209
5. 16-hydroxypalmitoyl-CoA + NADPH + dioxygen + H+ = 10,16-dihydroxypalmitoyl-CoA + NADP+ + H2O
   enzyme:  (EC 1.14.13)
   note: natural substrates
   ids: MetaCyc RXN-1062
6. palmitate + dioxygen + reduced [NADPH-hemoprotein reductase] = 16-hydroxypalmitate + oxidized [NADPH-hemoprotein reductase] + H2O
   enzyme: long-chain fatty acid omega-monooxygenase (EC 1.14.14.80) [Homo sapiens CYP2U1, CYP4A11, CYP4A22, CYP4F11, CYP4V2; Mus musculus Cyp2u1, Cyp4a10, Cyp4v2; Arabidopsis thaliana CYP704B1, CYP86A1]
   note: natural substrates, generic, protein
   ids: MetaCyc RXN-16398
7. oleate + dioxygen + reduced [NADPH-hemoprotein reductase] = 18-hydroxyoleate + oxidized [NADPH-hemoprotein reductase] + H2O
   enzyme: long-chain fatty acid omega-monooxygenase (EC 1.14.14.80) [Homo sapiens CYP2U1, CYP4A11, CYP4A22, CYP4F11, CYP4V2; Mus musculus Cyp2u1, Cyp4a10, Cyp4v2; Arabidopsis thaliana CYP704B1, CYP86A1]
   note: natural substrates, generic, protein
   ids: MetaCyc RXN-16400
8. 9,10-epoxystearate + dioxygen + reduced [NADPH-hemoprotein reductase] = 9,10-epoxy-18-hydroxystearate + H2O + oxidized [NADPH-hemoprotein reductase]
   enzyme: long-chain fatty acid omega-monooxygenase (EC 1.14.14.80) [Homo sapiens CYP2U1, CYP4A11, CYP4A22, CYP4F11, CYP4V2; Mus musculus Cyp2u1, Cyp4a10, Cyp4v2; Arabidopsis thaliana CYP704B1, CYP86A1]
   note: natural substrates, generic, protein
   ids: MetaCyc RXN-9805
9. (9R,10S)-dihydroxystearate + dioxygen + reduced [NADPH-hemoprotein reductase] = 9,10,18-trihydroxystearate + H2O + oxidized [NADPH-hemoprotein reductase]
   enzyme: long-chain fatty acid omega-monooxygenase (EC 1.14.14.80) [Homo sapiens CYP2U1, CYP4A11, CYP4A22, CYP4F11, CYP4V2; Mus musculus Cyp2u1, Cyp4a10, Cyp4v2; Arabidopsis thaliana CYP704B1, CYP86A1]
   note: natural substrates, generic, protein
   ids: MetaCyc RXN-9807
10. hydroperoxy-fatty-acyl-[lipid] + 18-hydroxyoleate = 9,10-epoxy-18-hydroxystearate + hydroxy-fatty-acyl-[lipid]
   enzyme: plant seed peroxygenase (EC 1.11.2.3) [Arabidopsis thaliana PXG1, PXG2, PXG3, PXG4, PXG5, PXG7]
   note: natural substrates, generic
   ids: MetaCyc RXN-1064
11. oleate + hydroperoxy-fatty-acyl-[lipid] = 9,10-epoxystearate + hydroxy-fatty-acyl-[lipid]
   enzyme: plant seed peroxygenase (EC 1.11.2.3) [Arabidopsis thaliana PXG1, PXG2, PXG3, PXG4, PXG5, PXG7]
   note: natural substrates, generic
   ids: MetaCyc RXN-9804
12. 16-hydroxypalmitate + NADP+ = 16-oxo-palmitate + NADPH + H+
   enzyme:  (EC 1.1.1)
   note: natural substrates
   ids: MetaCyc RXN-9802
13. 18-hydroxyoleate + NADP+ = 18-oxo-oleate + NADPH + H+
   enzyme:  (EC 1.1.1)
   note: natural substrates
   ids: MetaCyc RXN-16416
14. 9,10-Epoxy-18-hydroxystearate + H2O <=> 9,10,18-Trihydroxystearate
   enzyme:  (EC 3.3.2)
   note: natural substrates
   ids: MetaCyc RXN-1065
15. 16-oxo-palmitate + NADP+ + H2O = hexadecanedioate + NADPH + H+
   enzyme:  (EC 1.2.1)
   note: natural substrates
   ids: MetaCyc RXN-9803
16. 18-oxo-oleate + NADP+ + H2O = alpha,omega-9Z-octadecenedioate + NADPH + H+
   enzyme:  (EC 1.2.1)
   note: natural substrates
   ids: MetaCyc RXN-16417
Gene names in square brackets are Swiss-Prot proteins with that EC number.

Pathway: cutin biosynthesis (MetaCyc pathway; reactions matched in BKMS-react)